Reaction: H2O + CPF4 <-> Unknown (SABIO-RK)

Homo sapiens: alkylglycerophosphoethanolamine phosphodiesterase (EC 3.1.4.39), ENPP2 (Q13822). Source: Inhibition of autotaxin by lysophosphatidic acid and sphingosine 1-phosphate (PMID 15769751).
  - H2O + CPF4 => Unknown + Unknown; rate law Michaelis-Menten; recombinant; pH 8, 37 °C; Km(CPF4) 2.8e-06 ± 3e-07 M, concentration(CPF4) 0 to 1e-05 M, Vmax 0.000165 ± 6.667e-06 mol s^-1 g^-1
  - CPF4 + H2O => Unknown + Unknown; rate law Michaelis-Menten; recombinant; pH 8, 37 °C; concentration(CPF4) 0 to 2e-05 M, Km(CPF4) 4.1e-06 M
  - CPF4 + H2O => Unknown + Unknown; inhibited by 2-Lysophosphatidate; rate law Michaelis-Menten; recombinant; pH 8, 37 °C; concentration(2-Lysophosphatidate) 5e-08 M, concentration(CPF4) 0 to 2e-05 M, Km(CPF4) 4.6e-06 M
  - CPF4 + H2O => Unknown + Unknown; inhibited by 2-Lysophosphatidate; rate law Michaelis-Menten; recombinant; pH 8, 37 °C; concentration(CPF4) 0 to 2e-05 M, concentration(2-Lysophosphatidate) 1e-07 M, Km(CPF4) 1.13e-05 M
  - CPF4 + H2O => Unknown + Unknown; inhibited by 2-Lysophosphatidate; rate law Michaelis-Menten; recombinant; pH 8, 37 °C; Km(CPF4) 1.65e-05 M, concentration(CPF4) 0 to 2e-05 M, concentration(2-Lysophosphatidate) 1e-06 M
  - H2O + CPF4 => Unknown + Unknown; rate law Michaelis-Menten; recombinant; pH 8, 37 °C; Km(CPF4) 5.4e-06 M, concentration(CPF4) 0 to 1.5e-05 M
  - H2O + CPF4 => Unknown + Unknown; inhibited by Sphingosine 1-phosphate; rate law Michaelis-Menten; recombinant; pH 8, 37 °C; concentration(Sphingosine 1-phosphate) 1e-07 M, concentration(CPF4) 0 to 1.5e-05 M, Km(CPF4) 1.19e-05 M
  - H2O + CPF4 => Unknown + Unknown; inhibited by Sphingosine 1-phosphate; rate law Michaelis-Menten; recombinant; pH 8, 37 °C; Km(CPF4) 2.39e-05 M, concentration(Sphingosine 1-phosphate) 1e-06 M, concentration(CPF4) 0 to 1.5e-05 M
  - H2O + CPF4 => Unknown + Unknown; inhibited by 2-Lysophosphatidate; rate law Mixed inhibition; recombinant; pH 8, 37 °C; concentration(CPF4) 0 to 2e-05 M, concentration(2-Lysophosphatidate) 0 to 1e-06 M, Ki(2-Lysophosphatidate) 0.001833 mol s^-1 g^-1
  - CPF4 + H2O => Unknown + Unknown; inhibited by Sphingosine 1-phosphate; rate law Mixed inhibition; recombinant; pH 8, 37 °C; Ki(Sphingosine 1-phosphate) 5e-08 M, concentration(CPF4) 0 to 1.5e-05 M, concentration(Sphingosine 1-phosphate) 0 to 1e-06 M
  - CPF4 + H2O => Unknown + Unknown; inhibited by 2-Lysophosphatidate